1-trifluoromethoxyphenyl-3-(1-propionylpiperidine-4-yl)urea
Mus musculus, Comparative Toxicogenomics Database, MeSH C581572

1-trifluoromethoxyphenyl-3-(1-propionylpiperidine-4-yl)urea results in increased expression of mRNA:
- Acta2, Ccl12, Dcn, Edn1, Egf, Ifng, Il13, Itga2, Mmp1a, Mmp3, Mmp8, Myc, Plat, Serpine1, Serpinh1, Smad3, Smad6, Smad7, Tgfb2, Tgfb3, Thbs2, Timp2, Timp3, Tnf (PMID 25827057)

1-trifluoromethoxyphenyl-3-(1-propionylpiperidine-4-yl)urea results in decreased expression of mRNA:
- Grem1, Il13ra2, Il5, Jun, Snai1, Timp1 (PMID 25827057)

Interactions in context:
- 1-trifluoromethoxyphenyl-3-(1-propionylpiperidine-4-yl)urea inhibits the reaction [Carbon Tetrachloride results in increased expression of ATF4 mRNA] (PMID 25827057)
- 1-trifluoromethoxyphenyl-3-(1-propionylpiperidine-4-yl)urea inhibits the reaction [Carbon Tetrachloride results in increased expression of ATF6 mRNA] (PMID 25827057)
- 1-trifluoromethoxyphenyl-3-(1-propionylpiperidine-4-yl)urea inhibits the reaction [Carbon Tetrachloride results in increased activity of CASP3 protein] (PMID 25827057)
- Carbon Tetrachloride inhibits the reaction [1-trifluoromethoxyphenyl-3-(1-propionylpiperidine-4-yl)urea results in increased expression of CCL12 mRNA] (PMID 25827057)
- 1-trifluoromethoxyphenyl-3-(1-propionylpiperidine-4-yl)urea inhibits the reaction [Carbon Tetrachloride results in increased expression of COL1A2 mRNA] (PMID 25827057)
- 1-trifluoromethoxyphenyl-3-(1-propionylpiperidine-4-yl)urea inhibits the reaction [Carbon Tetrachloride results in increased expression of COL3A1 mRNA] (PMID 25827057)
- 1-trifluoromethoxyphenyl-3-(1-propionylpiperidine-4-yl)urea inhibits the reaction [Carbon Tetrachloride results in increased expression of CXCR4 mRNA] (PMID 25827057)
- 1-trifluoromethoxyphenyl-3-(1-propionylpiperidine-4-yl)urea inhibits the reaction [Carbon Tetrachloride results in increased expression of DDIT3 mRNA] (PMID 25827057)
- 1-trifluoromethoxyphenyl-3-(1-propionylpiperidine-4-yl)urea inhibits the reaction [Carbon Tetrachloride results in increased phosphorylation of EIF2AK3 protein] (PMID 25827057)
- 1-trifluoromethoxyphenyl-3-(1-propionylpiperidine-4-yl)urea inhibits the reaction [Carbon Tetrachloride results in increased phosphorylation of EIF2S1 protein] (PMID 25827057)
- 1-trifluoromethoxyphenyl-3-(1-propionylpiperidine-4-yl)urea inhibits the reaction [Carbon Tetrachloride results in increased phosphorylation of ERN1 protein] (PMID 25827057)
- 1-trifluoromethoxyphenyl-3-(1-propionylpiperidine-4-yl)urea inhibits the reaction [Carbon Tetrachloride results in decreased expression of GREM1 mRNA] (PMID 25827057)
- 1-trifluoromethoxyphenyl-3-(1-propionylpiperidine-4-yl)urea inhibits the reaction [Carbon Tetrachloride results in increased expression of HSPA5 mRNA] (PMID 25827057)
- [Carbon Tetrachloride co-treated with 1-trifluoromethoxyphenyl-3-(1-propionylpiperidine-4-yl)urea] results in decreased expression of IL1B mRNA (PMID 25827057)
- [Carbon Tetrachloride co-treated with 1-trifluoromethoxyphenyl-3-(1-propionylpiperidine-4-yl)urea] results in increased expression of ITGA2 mRNA (PMID 25827057)
- [Carbon Tetrachloride co-treated with 1-trifluoromethoxyphenyl-3-(1-propionylpiperidine-4-yl)urea] results in increased expression of LOX mRNA (PMID 25827057)
- [Carbon Tetrachloride co-treated with 1-trifluoromethoxyphenyl-3-(1-propionylpiperidine-4-yl)urea] results in increased expression of LTBP1 mRNA (PMID 25827057)
- [Carbon Tetrachloride co-treated with 1-trifluoromethoxyphenyl-3-(1-propionylpiperidine-4-yl)urea] results in increased expression of MMP13 mRNA (PMID 25827057)
- [Carbon Tetrachloride co-treated with 1-trifluoromethoxyphenyl-3-(1-propionylpiperidine-4-yl)urea] results in increased expression of MMP1A mRNA (PMID 25827057)
- [Carbon Tetrachloride co-treated with 1-trifluoromethoxyphenyl-3-(1-propionylpiperidine-4-yl)urea] results in increased expression of MMP2 mRNA (PMID 25827057)
- [Carbon Tetrachloride co-treated with 1-trifluoromethoxyphenyl-3-(1-propionylpiperidine-4-yl)urea] results in decreased expression of MMP9 mRNA (PMID 25827057)
- [Carbon Tetrachloride co-treated with 1-trifluoromethoxyphenyl-3-(1-propionylpiperidine-4-yl)urea] results in increased expression of PLAT mRNA (PMID 25827057)
- [Carbon Tetrachloride co-treated with 1-trifluoromethoxyphenyl-3-(1-propionylpiperidine-4-yl)urea] results in increased expression of PLAU mRNA (PMID 25827057)
- [Carbon Tetrachloride co-treated with 1-trifluoromethoxyphenyl-3-(1-propionylpiperidine-4-yl)urea] results in increased expression of SERPINH1 mRNA (PMID 25827057)
- [Carbon Tetrachloride co-treated with 1-trifluoromethoxyphenyl-3-(1-propionylpiperidine-4-yl)urea] results in increased expression of TGFB2 mRNA (PMID 25827057)
- [Carbon Tetrachloride co-treated with 1-trifluoromethoxyphenyl-3-(1-propionylpiperidine-4-yl)urea] results in increased expression of TGFB3 mRNA (PMID 25827057)
- [Carbon Tetrachloride co-treated with 1-trifluoromethoxyphenyl-3-(1-propionylpiperidine-4-yl)urea] results in increased expression of THBS1 mRNA (PMID 25827057)
- [Carbon Tetrachloride co-treated with 1-trifluoromethoxyphenyl-3-(1-propionylpiperidine-4-yl)urea] results in increased expression of THBS2 mRNA (PMID 25827057)
- [Carbon Tetrachloride co-treated with 1-trifluoromethoxyphenyl-3-(1-propionylpiperidine-4-yl)urea] results in increased expression of TIMP2 mRNA (PMID 25827057)
- 1-trifluoromethoxyphenyl-3-(1-propionylpiperidine-4-yl)urea inhibits the reaction [Carbon Tetrachloride results in increased expression of XBP1 mRNA] (PMID 25827057)
- 1-trifluoromethoxyphenyl-3-(1-propionylpiperidine-4-yl)urea inhibits the reaction [Carbon Tetrachloride results in increased expression of XBP1 protein] (PMID 25827057)

Effects on cell and tissue processes:
- [1-trifluoromethoxyphenyl-3-(1-propionylpiperidine-4-yl)urea results in decreased activity of EPHX2 protein] which results in increased cognition, in Prefrontal Cortex (PMID 30890645)
- 1-trifluoromethoxyphenyl-3-(1-propionylpiperidine-4-yl)urea inhibits the reaction [Carbon Tetrachloride results in increased response to endoplasmic reticulum stress], in Liver (PMID 25827057)
- [1-trifluoromethoxyphenyl-3-(1-propionylpiperidine-4-yl)urea results in decreased activity of EPHX2 protein] which results in increased social behavior, in Prefrontal Cortex (PMID 30890645)
